Dcp2 (MGI:MGI:1917890)
Organism: Mus musculus
Type: Gene Ontology causal activity model

Other statements:
- Dcp2 (located in P-body) [GO_REF:0000008]
- Dcp2 (part of RISC complex) [GO_REF:0000008]